L-valine biosynthesis in Brucella melitensis biotype 1 (strain ATCC 23456 / CCUG 17765 / NCTC 10094 / 16M)

Class: Amino-acid biosynthesis

Sub-pathway: L-valine from pyruvate
Step 2 of 4: Ketol-acid reductoisomerase (NADP(+)), gene ilvC (BMEI0624), UniProt Q8YI21, EC 1.1.1.86
  (2R)-2,3-dihydroxy-3-methylbutanoate + NADP(+) = (2S)-2-acetolactate + NADPH + H(+) [RHEA:22068]
  (2R,3R)-2,3-dihydroxy-3-methylpentanoate + NADP(+) = (S)-2-ethyl-2-hydroxy-3-oxobutanoate + NADPH + H(+) [RHEA:13493]
  Cofactors: Mg(2+)
  Function: Involved in the biosynthesis of branched-chain amino acids (BCAA). Catalyzes an alkyl-migration followed by a ketol-acid reduction of (S)-2-acetolactate (S2AL) to yield (R)-2,3-dihydroxy-isovalerate. In the isomerase reaction, S2AL is rearranged via a Mg-dependent methyl migration to produce 3-hydroxy-3-methyl-2-ketobutyrate (HMKB). In the reductase reaction, this 2-ketoacid undergoes a metal-dependent reduction by NADPH to yield (R)-2,3-dihydroxy-isovalerate.
  Evidence for the pathway: by sequence model
Step 3 of 4: Dihydroxy-acid dehydratase, gene ilvD (BMEI1848), UniProt Q8YEN0, EC 4.2.1.9
  (2R)-2,3-dihydroxy-3-methylbutanoate => 3-methyl-2-oxobutanoate + H2O [RHEA:24809]
  (2R,3R)-2,3-dihydroxy-3-methylpentanoate => (S)-3-methyl-2-oxopentanoate + H2O [RHEA:27694]
  Cofactors: [2Fe-2S] cluster, Mg(2+)
  Function: Functions in the biosynthesis of branched-chain amino acids. Catalyzes the dehydration of (2R,3R)-2,3-dihydroxy-3-methylpentanoate (2,3-dihydroxy-3-methylvalerate) into 2-oxo-3-methylpentanoate (2-oxo-3-methylvalerate) and of (2R)-2,3-dihydroxy-3-methylbutanoate (2,3-dihydroxyisovalerate) into 2-oxo-3-methylbutanoate (2-oxoisovalerate), the penultimate precursor to L-isoleucine and L-valine, respectively.
  Evidence for the pathway: by sequence model
